Pathway: protein lipoylation via endogenous pathway
Organism: Methylibium petroleiphilum (strain ATCC BAA-1232 / LMG 22953 / PM1)

Class: Protein modification

Sub-pathway: protein N(6)-(lipoyl)lysine from octanoyl-[acyl-carrier-protein]
Step 1 of 2: Octanoyltransferase, gene lipB (Mpe_A0315), UniProt A2SCI8, EC 2.3.1.181
  octanoyl-[ACP] + L-lysyl-[protein] = N(6)-octanoyl-L-lysyl-[protein] + holo-[ACP] + H(+) [RHEA:17665]
  Location: Cytoplasm
  Evidence for the pathway: by sequence model
